A KEGG ortholog group

[Pathways]
* Quorum sensing (map02024)

[Functional classification]
* KEGG Orthology (KO) > Brite Hierarchies > Protein families: metabolism > Peptidases and inhibitors
* Enzymes > 3. Hydrolases > 3.4  Acting on peptide bonds (peptidases) > 3.4.21  Serine endopeptidases > 3.4.21.19  this ortholog
* Peptidases and inhibitors > Serine peptidases > Family S1: chymotrypsin family

The ortholog described above: glutamyl endopeptidase
KEGG ortholog K01318
Symbol: sspA
EC: 3.4.21.19

[Genes in model organisms]
* Bacillus subtilis subsp. subtilis 168: mpr

[Cross-references]
* COG: COG3591

[References]
* Carmona C and Gray GL. Nucleotide sequence of the serine protease gene of Staphylococcus aureus, strain V8. Nucleic Acids Res 15:6757 (1987) PMID:3306605
* Rice K et al. Description of staphylococcus serine protease (ssp) operon in Staphylococcus aureus and nonpolar inactivation of sspA-encoded serine protease. Infect Immun 69:159-69 (2001) doi:10.1128/IAI.69.1.159-169.2001
